Relations of Homo sapiens DQX1 in Comparative Toxicogenomics Database, through Pathway Commons
Gene-to-gene relations here were derived automatically, often by joining two papers through a shared chemical. They need not mean that one gene acts on the other.

DQX1 has its expression controlled by NOG [PMID 27188386]; PPARA [PMID 19710929].
DQX1 is affected by S-(1,2-dichlorovinyl)-L-cysteine [PMID 35811015]; aflatoxin B1 [PMID 21641981, 22100608]; benzo[a]pyrene [PMID 21632981, 27901495, 32234424]; bisphenol A [PMID 31601247]; cisplatin [PMID 27392435]; copper(II) sulfate [PMID 19549813]; cyclosporin A [PMID 25562108]; dorsomorphin [PMID 27188386]; ethyl methanesulfonate [PMID 23649840]; formaldehyde [PMID 23649840]; mercury dibromide [PMID 27188386]; methyl methanesulfonate [PMID 23649840]; nickel atom [PMID 24768652, 25583101]; niclosamide [PMID 36318118]; pirinixic acid [PMID 19710929]; urethane [PMID 28818685].